Target: KLHL22
Organism: Homo sapiens
Identifier: Q53GT1
Protein name: Kelch-like protein 22

Regulation collected from pathway and interaction resources:
1. EGR1 (Early growth response protein 1) regulates transcription of KLHL22 [ENCODE-proximal, JASPAR, PAZAR, DoRothEA confidence C; PMID 20690147]
2. Binding partners, no direction known: CUL3 [HINT, InnateDB, IntAct; PMID 17543862, 30190310, 33961781, 34591642, 37788672, 38710693, 21145461]; GLUD1 [HINT, IntAct; PMID 33961781, 37788672]; NUDCD3 [HINT, IntAct; PMID 33961781, 25036637]

Intercellular roles and location: intracellular